Curated chemical-gene interactions, Comparative Toxicogenomics Database
Organism: Rattus norvegicus

Effects on cell and tissue processes:
- the compound results in increased cell death, in Prosencephalon, Piriform Cortex, Pyramidal Cells (PMID 15527880)
- the compound results in increased cell death, in Prosencephalon, Dentate Gyrus, Cells (PMID 15527880)

Compound: cycloate (MeSH C017157)
